Curated chemical-gene interactions, Comparative Toxicogenomics Database
Organism: Rattus norvegicus

The compound results in decreased expression of protein:
- Fshb, Lhb (PMID 6770916)

The compound results in increased expression of protein:
- Prl (PMID 6770916)

Interactions in context:
- the compound inhibits the reaction [Tetrachlorodibenzodioxin results in increased activity of CYP1A1 protein] (PMID 18493746)

Compound: Perphenazine (MeSH D010546)
